archaeal flagellar protein FlaD
KEGG ortholog K07327
Symbol: flaD

Functional classification:
- KEGG Orthology (KO) > Brite Hierarchies > Protein families: signaling and cellular processes > Secretion system
- KEGG Orthology (KO) > Brite Hierarchies > Protein families: signaling and cellular processes > Bacterial motility proteins
- Secretion system > Type II secretion system > Archaeal flagellar protein
- Bacterial motility proteins > Flagellar system > Archaeal flagellar assembly proteins

Cross-references:
- COG: COG3351
